Pathway figure: FcGR-mediated phagocytosis pathway in the KEGG database is the putative pathway which is related to TNFA and TGFB1 expression in microglial cells
Paper: Synergistic Use of Geniposide and Ginsenoside Rg1 Balance Microglial TNF-α and TGF-β1 following Oxygen-Glucose Deprivation In Vitro: A Genome-Wide Survey. Jun Wang, et al. Evid Based Complement Alternat Med. 2015;2015:756346. PMC4677035, F6
Text mining of the figure suggests these Homo sapiens genes: LAT, GAB2, MARCKS, SYK, VASP
Text mining of the figure suggests these Mus musculus genes: Lat, Gab2, Marcks, Syk, Vasp, ba

Caption: FcγR-mediated phagocytosis pathway in the KEGG database is the putative pathway which is related to TNF-α and TGF-β1 expression in microglial cells. The green box represents the altered genes of the FcγR-mediated phagocytosis pathway in the geniposide-treated group. The red boxes represent the altered genes of the FcγR-mediated phagocytosis pathway in the ginsenoside-Rg1-treated group. The blue boxes represent the altered genes of the FcγR-mediated phagocytosis pathway in the combination-treated group. The purple box represents the overlapping altered genes of the FcγR-mediated phagocytosis pathway in the geniposide- and ginsenoside-Rg1-treated groups. The orange box represents the overlapping altered genes of the FcγR-mediated phagocytosis pathway among the 3 drug groups.
